methyl caffeate
Mus musculus, Comparative Toxicogenomics Database, MeSH C042405

Interactions in context:
- methyl caffeate analog results in decreased expression of and results in decreased secretion of VEGFA protein (PMID 25481497)

Effects on cell and tissue processes:
- methyl caffeate analog inhibits the reaction [VEGFA protein results in increased angiogenesis] (PMID 25481497)
- methyl caffeate analog results in decreased cell population proliferation, in Lung, Cell Line, Tumor (PMID 25481497)
